Biosynthesis of albusnodin in Streptomyces albus

Organism: Streptomyces albus (NCBI taxon 1888)
Biosynthetic class: ribosomal, RiPP
Locus: NZ_CP033071.1, positions 2833928-2837273
Annotation: completeness unknown, quality questionable.

Compounds
albusnodin

Genes, in cluster order
albA (DUI70_RS10785, WP_103055247.1; 45 aa, + strand): lasso peptide albusnodin
DUI70_RS10790 (WP_040248810.1; 606 aa, + strand): albusnodin/ikarugamycin family macrolactam cyclase. predicted role: biosynthetic; domains Asn_synthase
DUI70_RS10795 (WP_040248813.1; 243 aa, + strand): lasso peptide biosynthesis B2 protein. predicted role: biosynthetic; domains Lasso_Fused_RRE, PF13471
DUI70_RS10800 (WP_257786959.1; 192 aa, + strand): GNAT family protein. predicted role: biosynthetic, additional; EC 2.-.-.-

References: PMID 29350227